# NADPH peroxidase
EC 1.11.1.2
Class: Oxidoreductases > Acting on a peroxide as acceptor > Peroxidases
Systematic name: NADPH:hydrogen-peroxide oxidoreductase
Also called: TPNH peroxidase; NADP peroxidase; nicotinamide adenine dinucleotide phosphate peroxidase; TPN peroxidase; triphosphopyridine nucleotide peroxidase; NADPH2 peroxidase

## Reaction
* NADPH + H+ + H2O2 = NADP+ + 2 H2O

## Reactions in KEGG
* Hydrogen peroxide + NADPH + H+ <=> NADP+ + 2 H2O (R00113)

## Substrates
* NADPH; H+; H2O2

## Products
* NADP+; H2O

## History
* EC 1.11.1.2 created 1961

## References
* CONN EE et al. The aerobic oxidation of reduced triphosphopyridine nucleotide by a wheat germ enzyme system. J Biol Chem 194:143-51 (1952) PMID:14927602
